EC 1.10.3.6: rifamycin-B oxidase

Class: Oxidoreductases (EC 1.-.-.-) > Acting on diphenols and related substances as donors (EC 1.10.-.-) > With oxygen as acceptor (EC 1.10.3.-)
Reaction catalysed:
- rifamycin B + O2 + 2 H(+) = rifamycin O + H2O2
Rhea reactions: rifamycin B + O2 + 2 H(+) = rifamycin O + H2O2 (RHEA:11292)
Comments:
- Also acts on benzene-1,4-diol and, more slowly, on some other p-quinols.
- Not identical with EC 1.10.3.1, EC 1.10.3.2, EC 1.10.3.4 or EC 1.10.3.5.
